Equation: L-lysine = (3S)-3,6-diaminohexanoate
Left side:
- L-lysine [L-lysinium(1+)]: CHEBI:32551; formula C6H15N2O2, charge 1; SMILES [NH3+]CCCC[C@H]([NH3+])C(=O)[O-]
Right side:
- (3S)-3,6-diaminohexanoate [(3S)-3,6-diammoniohexanoate]: CHEBI:57434; formula C6H15N2O2, charge 1; SMILES [NH3+]CCC[C@H]([NH3+])CC(=O)[O-]
Reaction SMILES (left to right): [NH3+]CCCC[C@H]([NH3+])C(=O)[O-]>>[NH3+]CCC[C@H]([NH3+])CC(=O)[O-]
Status: approved, chemically balanced.

Enzymes curated in Swiss-Prot (6 proteins, 6 organisms):
- Clostridium subterminale: kamA (Q9XBQ8; experimental; PMID:5438361)
- Fusobacterium nucleatum subsp. nucleatum (strain ATCC 25586 / DSM 15643 / BCRC 10681 / CIP 101130 / JCM 8532 / KCTC 2640 / LMG 13131 / VPI 4355): kamA (Q8RHX4; experimental; PMID:6811551)
- Acetoanaerobium sticklandii (strain ATCC 12662 / DSM 519 / JCM 1433 / CCUG 9281 / NCIMB 10654 / HF) (Clostridium sticklandii): kamA (E3PRJ8; by similarity)
- Bacillus subtilis (strain 168): kamA (O34676)
- Methanococcus maripaludis (strain DSM 14266 / JCM 13030 / NBRC 101832 / S2 / LL): ablA (Q6LYX4)
- Methanosarcina mazei (strain ATCC BAA-159 / DSM 3647 / Goe1 / Go1 / JCM 11833 / OCM 88) (Methanosarcina frisia): ablA (Q8PYC9)

Literature: PMID:8430513, PMID:9765869, PMID:5438361, PMID:6811551, PMID:9485408, PMID:10629195

Enzyme classification: EC 5.4.3.2, lysine 2,3-aminomutase
Gene Ontology function: GO:0050066 L-lysine 2,3-aminomutase activity
Cross-references: MetaCyc LYSINE-23-AMINOMUTASE-RXN; KEGG R00461
Rhea entry RHEA:19177.
